Spry1 (MGI:MGI:1345139)
GO-CAM causal activity model. Organism: Mus musculus.

Annotated activities:
- Spry1 acts causally upstream of or within negative regulation of ERK1 and ERK2 cascade [direct assay, genetic interaction: PMID 11585837, PMID 21764747]
- Spry1 acts causally upstream of or within organ induction [mutant phenotype: PMID 15691764]
- Spry1 acts causally upstream of or within negative regulation of GTPase activity [direct assay: PMID 11585837]
- Spry1 acts causally upstream of or within negative regulation of neurotrophin TRK receptor signaling pathway [direct assay: PMID 11585837]
- Spry1 acts causally upstream of or within negative regulation of fibroblast growth factor receptor signaling pathway [direct assay: PMID 11585837]
- Spry1 acts causally upstream of or within bud elongation involved in lung branching [genetic interaction: PMID 21764747]
- Spry1 acts causally upstream of or within ureteric bud development (results in development of ureteric bud) [genetic interaction: PMID 15691764]
- Spry1 acts causally upstream of or within establishment of mitotic spindle orientation (occurs in right lung rudiment epithelium) [genetic interaction: PMID 21764747]
- Spry1 acts causally upstream of or within metanephros development (results in development of metanephros) [genetic interaction: PMID 17537792]
- Spry1 acts causally upstream of or within negative regulation of MAP kinase activity [direct assay: PMID 16339969]
- Spry1 acts causally upstream of or within negative regulation of Ras protein signal transduction [direct assay: PMID 11585837]
- Spry1 acts causally upstream of or within establishment of mitotic spindle orientation (occurs in left lung rudiment epithelium) [genetic interaction: PMID 21764747]
- Spry1 acts causally upstream of or within negative regulation of cell population proliferation [direct assay: PMID 11585837]
- Spry1 has protein binding; input Grb2 [physical interaction: PMID 16339969]
- Spry1 has protein binding; input Spry2 [physical interaction: PMID 16339969]
- Spry1 has protein binding; input Spry4 [physical interaction: PMID 16339969]
- Spry1 has protein binding; input Spry1 [physical interaction: PMID 16339969]
- Spry1 has protein binding; input Spry3 [physical interaction: PMID 16339969]